MNXR167552: reaction in the MetaNetX namespace

Reaction: H(+) (MNXM1) + ethanolamine (MNXM218) + 1-(9Z-octadecenoyl)-sn-glycero-3-phosphate (MNXM734215) = 1-(9Z-octadecenoyl)-sn-glycero-3-phosphoethanolamine (MNXM32955) + H2O (WATER)
Mass and charge balanced.
Compounds:
- H(+) (MNXM1; mnx:PROTON), H, charge 1, SMILES [H+]
- ethanolamine (MNXM218; chebi:57603), C2H8NO, charge 1, SMILES [NH3+]CCO
- 1-(9Z-octadecenoyl)-sn-glycero-3-phosphate (MNXM734215; chebi:74544), C21H39O7P, charge -2, SMILES CCCCCCCC/C=C\CCCCCCCC(=O)OC[C@@H](O)COP(=O)([O-])[O-]
- 1-(9Z-octadecenoyl)-sn-glycero-3-phosphoethanolamine (MNXM32955; chebi:74971), C23H46NO7P, charge 0, SMILES CCCCCCCC/C=C\CCCCCCCC(=O)OC[C@@H](O)COP(=O)([O-])OCC[NH3+]
- H2O (WATER; mnx:WATER), H2O, charge 0, SMILES [H]O[H]

The same reaction in each source database:
- Rhea 38927: 1-(9Z-octadecenoyl)-sn-glycero-3-phosphoethanolamine + H2O = 1-(9Z-octadecenoyl)-sn-glycero-3-phosphate + ethanolamine + H(+)
